Methylglyoxal degradation in Marinobacter nauticus (strain ATCC 700491 / DSM 11845 / VT8) (Marinobacter aquaeolei)

Class: Secondary metabolite metabolism

Sub-pathway: (R)-lactate from methylglyoxal
Step 2 of 2: Hydroxyacylglutathione hydrolase, gene gloB (Maqu_1536), UniProt A1U0V1, EC 3.1.2.6
  an S-(2-hydroxyacyl)glutathione + H2O = a 2-hydroxy carboxylate + glutathione + H(+) [RHEA:21864]
  Cofactors: Zn(2+)
  Function: Thiolesterase that catalyzes the hydrolysis of S-D-lactoyl-glutathione to form glutathione and D-lactic acid.
  Evidence for the pathway: by sequence model
